MTHFD1 (Homo sapiens): relations recorded in Recon X
Pathway Commons derived these pairs by rule from the database's reactions. Any PMIDs belong to those reactions, and may not test the pair.

MTHFD1 catalyses a step that follows the step catalysed by ACSS1 [PMID 4140137, 4190298]; ACSS2 [PMID 4140137, 4190298]; ACSS3 [PMID 4140137, 4190298]; AMT [PMID 8218174, 12937168, 15355973]; ATIC [PMID 1881876, 2786332, 9378707, 11948179, 14966129]; CYP4F8 [PMID 10405341]; DHFR [PMID 1881876, 6323448, 6504041]; DLD [PMID 8218174, 12937168, 15355973]; ESD [PMID 1881876, 4436331, 8460164]; FTCD [PMID 1881876, 2786332, 12815595, 14697341]; GCSH [PMID 8218174, 12937168, 15355973]; GLDC [PMID 8218174, 12937168, 15355973]; HADH [PMID 10727395]; HSD17B10 [PMID 10727395]; HSD17B4 [PMID 1119805, 2383427, 2786332, 10727395]; MTHFD2 [PMID 1881876, 8218174, 12937168, 18804703]; MTHFD2L [PMID 1881876, 2786332, 21163947]; MTHFS [PMID 1881876, 2786332, 3053686, 3801490, 3871768, 8522195 and 1 more]; MTR [PMID 1881876, 2407589, 8968736, 9013615]; PIPOX [PMID 8218174, 10444331, 12937168]; RRM1 [PMID 8218174, 8522195, 12207015, 12764149, 12937168]; RRM2 [PMID 8218174, 8522195, 12207015, 12764149, 12937168]; RRM2B [PMID 8218174, 8522195, 12207015, 12764149, 12937168]; SARDH [PMID 8218174, 10444331, 12937168]; SHMT1 [PMID 1881876, 2786332, 8505317, 8611185, 9038835].
MTHFD1 catalyses a step that follows the step catalysed by SHMT2 [PMID 1881876, 8218174, 8505317, 8611185, 8999870, 9038835 and 1 more]; SLC19A1 [PMID 11375437, 14770311]; SLC7A9 [PMID 12739169]; TUBA8 [PMID 10727395].
MTHFD1 catalyses a step that precedes the step catalysed by ACSS1 [PMID 4140137, 4190298]; ACSS2 [PMID 4140137, 4190298]; ACSS3 [PMID 4140137, 4190298]; ALDH1L1 [PMID 1881876, 2733692, 2786332, 3053686, 3871768, 18848533 and 2 more]; AMT [PMID 12937168, 15355973]; ATIC [PMID 1881876, 2786332, 9378707, 11948179, 14966129]; DHFR [PMID 6504041]; DLD [PMID 12937168, 15355973]; ESD [PMID 4436331, 8460164]; FPGS [PMID 2786332, 10777604, 12937168]; FTCD [PMID 12815595]; GCSH [PMID 12937168, 15355973]; GLDC [PMID 12937168, 15355973]; HADH [PMID 10727395]; HSD17B10 [PMID 10727395]; HSD17B4 [PMID 1119805, 2383427, 2786332, 10727395]; MTHFD2 [PMID 1881876, 8218174, 12937168, 18804703]; MTHFD2L [PMID 2786332]; PIPOX [PMID 10444331, 12937168]; SARDH [PMID 10444331, 12937168]; SHMT1 [PMID 2786332, 8505317, 8611185, 9038835]; SHMT2 [PMID 8218174, 8505317, 8611185, 9038835, 12937168]; SLC19A1 [PMID 11375437, 14770311]; SLC26A4 [PMID 12759755]; SLC7A9 [PMID 12739169].
MTHFD1 catalyses a step that precedes the step catalysed by TUBA8 [PMID 10727395]; TYMS [PMID 2243092, 2786332, 14967037].
MTHFD1 controls consumption of (6R)-5,10-methenyltetrahydrofolate [PMID 2786332, 8218174, 12937168]; (6R)-5,10-methylenetetrahydrofolate(2-) [PMID 2786332, 8218174, 12937168]; (6S)-5,6,7,8-tetrahydrofolate(2-) [PMID 12937168]; 10-formyltetrahydrofolate(2-) [PMID 2786332, 12937168]; formate [PMID 1881876, 3053686, 3871768, 12937168].
MTHFD1 controls production of (6R)-5,10-methenyltetrahydrofolate [PMID 2786332, 8218174, 12937168]; (6R)-5,10-methylenetetrahydrofolate(2-) [PMID 2786332, 8218174, 12937168]; (6S)-5,6,7,8-tetrahydrofolate(2-) [PMID 12937168]; 10-formyltetrahydrofolate(2-) [PMID 2786332, 12937168]; formate [PMID 12937168].